Type: small molecule
Organism: Homo sapiens

Curated causal relations that act on it:
1. PTGS2 (Prostaglandin G/H synthase 2) up-regulates [this small molecule] by chemical modification.
  Evidence (PMID 11751058; Homo sapiens): Cox catalyzes two enzymatic activities;namely, the conversion of aa to the hydroperoxy endoperoxide pgg2, followed by its subsequent reduction to the labile product pgh2. Pgh2_ is the common substrate for a number of different cell-specific synthases, which convert pgh2_ to the individual pgs or tx, including pge2, pgi2_ (prostacyclin), pgd2, pgf2alfa, and txa2

Regulated entity: prostaglandin D2
Identifier: CHEBI:15555